Organism: Streptococcus pyogenes serotype M3 (strain ATCC BAA-595 / MGAS315)

Member: Phosphatidylglycerol--prolipoprotein diacylglyceryl transferase, gene lgt (SpyM3_0413), UniProt P0DC24, EC 2.5.1.145
  L-cysteinyl-[prolipoprotein] + a 1,2-diacyl-sn-glycero-3-phospho-(1'-sn-glycerol) = an S-1,2-diacyl-sn-glyceryl-L-cysteinyl-[prolipoprotein] + sn-glycerol 1-phosphate + H(+) [RHEA:56712]
  Location: Cell membrane; Multi-pass membrane protein
  Evidence for the pathway: by sequence model

Pathway: lipoprotein biosynthesis (diacylglyceryl transfer) (protein modification) in Streptococcus pyogenes serotype M3 (strain ATCC BAA-595 / MGAS315).
